Caption: The PI3K/AKT/AQP7 pathway regulates antioxidant activity in GV-stage oocyte vitrification. Reduced AQP7 levels compromised mitochondrial function, disturbed cellular redox homeostasis, and disrupted spindle assembly, ultimately triggering early apoptosis and impairing polar body extrusion. In vitrified oocytes, PI3K/AKT-mediated phosphorylation upregulated AQP7 protein expression, which maintained intracellular calcium homeostasis and proper mitochondrial distribution, thereby enhancing cryotolerance during vitrification
Paper: AQP7-Mediated Mitochondrial Redox Homeostasis in Vitrified Oocytes: A Genetic Mechanism of PI3K/AKT Signaling Regulation. Yatian Qi, et al. Genes (Basel). 2025 Jul;16(7). PMC12294158, F7
Pathway figure: PI3K/AKT/AQP7 pathway regulates antioxidant activity in GV-stage oocyte vitrification
